One subsystem of iCN718, a genome-scale metabolic model of Acinetobacter baumannii AYE: 24 reactions and 32 genes.

reaction | equation | compartment | EC | gene rule | PMID
Glycerophosphodiester phosphodiesterase (Glycerophosphoethanolamine) | Sn-Glycero-3-phosphoethanolamine + H2O → Ethanolamine + Glycerol 3-phosphate + H+ | cytosol | 3.1.4.46, 3.1.4.2 | ABAYE_RS03565 or ABAYE_RS04670 | -
Ethanolamine ammonia-lyase | Ethanolamine → Acetaldehyde + Ammonium | cytosol | 4.3.1.7 | ABAYE_RS07670 and ABAYE_RS07675 | -
Glycerol-3-phosphate dehydrogenase (NADP) | Glycerol 3-phosphate + Nicotinamide adenine dinucleotide phosphate → Dihydroxyacetone phosphate + H+ + Nicotinamide adenine dinucleotide phosphate - reduced | cytosol | 1.1.1.94 | ABAYE_RS06545 | -
Glycerol-3-phosphate dehydrogenase (menaquinone-8) | Glycerol 3-phosphate + Menaquinone 8 ⇌ Dihydroxyacetone phosphate + Menaquinol 8 | cytosol | - | ABAYE_RS04625 | -
Glycerol 3 phosphate dehydrogenase  menaquinone 7 | Glycerol 3-phosphate + Menaquinone 7 C46H64O2 ⇌ Dihydroxyacetone phosphate + Menaquinol 7 C46H66O2 | cytosol | - | ABAYE_RS04625 | -
Glycerol 3 phosphate dehydrogenase  NAD | Dihydroxyacetone phosphate + H+ + Nicotinamide adenine dinucleotide - reduced → Glycerol 3-phosphate + Nicotinamide adenine dinucleotide | cytosol | 1.1.1.8, 1.1.1.94 | ABAYE_RS06545 | -
Glycerol-3-phosphate dehydrogenase (ubiquinone-8) | Glycerol 3-phosphate + Ubiquinone-8 → Dihydroxyacetone phosphate + Ubiquinol-8 | cytosol | - | ABAYE_RS04625 | -
Phosphatidylglycerol synthase (n-C16:0) | CDP-1,2-dihexadecanoylglycerol + Glycerol 3-phosphate ⇌ CMP C9H12N3O8P + H+ + Phosphatidylglycerophosphate (dihexadecanoyl, n-C16:0) | cytosol | 2.7.8.5 | ABAYE_RS17215 | -
Phosphatidylserine syntase (n-C16:0) | CDP-1,2-dihexadecanoylglycerol + L-Serine ⇌ CMP C9H12N3O8P + H+ + Phosphatidylserine (dihexadecanoyl, n-C16:0) | cytosol | 2.7.8.8 | ABAYE_RS02880 | -
CLS | CDP-1,2-dihexadecanoylglycerol + Phosphatidylglycerol (dihexadecanoyl, n-C16:0) ⇌ Cardiolipin (tetrahexadecanoyl, n-C16:0) + CMP C9H12N3O8P | cytosol | - | - | -
Phosphatidylserine decarboxylase (n-C16:0) | H+ + Phosphatidylserine (dihexadecanoyl, n-C16:0) → CO2 + Phosphatidylethanolamine (dihexadecanoyl, n-C16:0) | cytosol | 4.1.1.65 | ABAYE_RS01060 | -
PEPHL | Phosphatidylethanolamine (dihexadecanoyl, n-C16:0) ⇌ 2-Acyl-sn-glycero-3-phosphoethanolamine (n-C16:0) + 0.041 Beta hydroxy dodecanoic acid + 0.015 Decanoic acid + 0.048 Dodecanoic acid + 0.017 Heptadecanoic acid + 0.016 Heptadecenoic acid + 0.281 Hexadecanoic acid + 0.192 Hexadecenoic acid + 0.008 Octadecanoic acid + 0.375 Octadecenoic acid + 0.003 Pentadecanoic acid + 0.003 Tetradecanoic acid | cytosol | - | ABAYE_RS08555 | -
AGLPACTF | 1-acyl-sn-glycerol 3-phosphate + 0.041 Beta hydroxy dodecanoic acid + 0.015 Decanoyl acyl carrier protein + 0.048 Dodecanoyl-[acp] + 0.017 Heptadecanoyl-ACP + 0.016 Heptadecenoyl-ACP + 0.281 Hexanoyl acyl carrier protein + 0.192 Hexadecenoyl-ACP + 0.008 Octanoyl acyl carrier protein + 0.375 Octadecenoyl-ACP + 0.003 Pentadecanoyl-ACP + 0.003 Tetradecanoyl-ACP ⇌ 0.958 Acyl carrier protein + 0.958 1,2-dihexadecanoyl-sn-glycerol 3-phosphate | cytosol | - | ABAYE_RS03025 | -
G3POACTF | 0.041 Beta hydroxy dodecanoic acid + 0.015 Decanoyl acyl carrier protein + 0.048 Dodecanoyl-[acp] + Glycerol 3-phosphate + 0.017 Heptadecanoyl-ACP + 0.016 Heptadecenoyl-ACP + 0.281 Hexanoyl acyl carrier protein + 0.192 Hexadecenoyl-ACP + 0.008 Octanoyl acyl carrier protein + 0.375 Octadecenoyl-ACP + 0.003 Pentadecanoyl-ACP + 0.003 Tetradecanoyl-ACP ⇌ 0.958 Acyl carrier protein + 1-acyl-sn-glycerol 3-phosphate | cytosol | - | ABAYE_RS02500 | -
CDP-diacylglycerol synthetase (n-C16:0) | CTP C9H12N3O14P3 + H+ + 1,2-dihexadecanoyl-sn-glycerol 3-phosphate ⇌ CDP-1,2-dihexadecanoylglycerol + Diphosphate | cytosol | 2.7.7.41 | ABAYE_RS08240 | -
PLCE | Phosphatidylethanolamine (dihexadecanoyl, n-C16:0) ⇌ 1,2-Diacyl-sn-glycerol (dihexadecanoyl, n-C16:0) + Ethanolamine phosphate | cytosol | - | ABAYE_RS07965 or ABAYE_RS18975 | -
Diacylglycerol kinase (n-C16:0) | 1,2-Diacyl-sn-glycerol (dihexadecanoyl, n-C16:0) + ATP C10H12N5O13P3 → ADP C10H12N5O10P2 + H+ + 1,2-dihexadecanoyl-sn-glycerol 3-phosphate | cytosol | 2.7.1.107 | ABAYE_RS04660 | -
PLCC | Phosphatidylcholine(16:0/16:0) ⇌ 1,2-Diacyl-sn-glycerol (dihexadecanoyl, n-C16:0) + Choline phosphate | cytosol | - | ABAYE_RS07965 or ABAYE_RS18975 | -
PLCG | Phosphatidylglycerol (dihexadecanoyl, n-C16:0) ⇌ 1,2-Diacyl-sn-glycerol (dihexadecanoyl, n-C16:0) + Glycerol 3-phosphate | cytosol | - | ABAYE_RS07965 or ABAYE_RS18975 | -
ACTF | Acetyl-CoA + Glycerol 3-phosphate → 2-acyl-sn-glycerol 3-phosphate + Coenzyme A | cytosol | - | ABAYE_RS03025 or ABAYE_RS03670 or ABAYE_RS07930 or ABAYE_RS08700 or ABAYE_RS08895 or ABAYE_RS09345 or ABAYE_RS10950 or ABAYE_RS11935 or ABAYE_RS12375 or ABAYE_RS12475 or ABAYE3572 or ABAYE_RS19960 or ABAYE_RS18345 or ABAYE_RS18885 | -
PSPHL | Phosphatidylserine (dihexadecanoyl, n-C16:0) → 2-acyl-sn-glycero-3-phosphoserine + 0.041 Beta hydroxy dodecanoic acid + 0.015 Decanoic acid + 0.048 Dodecanoic acid + 0.017 Heptadecanoic acid + 0.016 Heptadecenoic acid + 0.281 Hexadecanoic acid + 0.192 Hexadecenoic acid + 0.008 Octadecanoic acid + 0.375 Octadecenoic acid + 0.003 Pentadecanoic acid + 0.003 Tetradecanoic acid | cytosol | - | ABAYE_RS08555 | -
Phosphatidylglycerol phosphate phosphatase (n-C16:0) | H2O + Phosphatidylglycerophosphate (dihexadecanoyl, n-C16:0) → Phosphatidylglycerol (dihexadecanoyl, n-C16:0) + Phosphate | cytosol | 3.1.3.27 | ABAYE_RS01000 or ABAYE_RS04295 or ABAYE_RS16270 | -
Glycerophosphodiester phosphodiesterase (Glycerophosphocholine) | Sn-Glycero-3-phosphocholine + H2O → Choline C5H14NO + Glycerol 3-phosphate + H+ | cytosol | 3.1.4.46, 3.1.4.2 | ABAYE_RS03565 or ABAYE_RS04670 | -
PCPHL | Phosphatidylcholine(16:0/16:0) → 2-acyl-sn-glycero-3-phosphatidylcholine + 0.041 Beta hydroxy dodecanoic acid + 0.015 Decanoic acid + 0.048 Dodecanoic acid + 0.017 Heptadecanoic acid + 0.016 Heptadecenoic acid + 0.281 Hexadecanoic acid + 0.192 Hexadecenoic acid + 0.008 Octadecanoic acid + 0.375 Octadecenoic acid + 0.003 Pentadecanoic acid + 0.003 Tetradecanoic acid | cytosol | - | ABAYE_RS08555 | -

Genes: ABAYE_RS07670, ABAYE_RS07675, ABAYE_RS06545, ABAYE_RS04625, ABAYE_RS04660, ABAYE_RS03565, ABAYE_RS04670, ABAYE_RS08240, ABAYE_RS02880, ABAYE_RS01060, ABAYE_RS17215, ABAYE_RS03025, ABAYE_RS02500, ABAYE_RS03670, ABAYE_RS07930, ABAYE_RS08700, ABAYE_RS08895, ABAYE_RS09345, ABAYE_RS10950, ABAYE_RS11935, ABAYE_RS12375, ABAYE_RS12475, ABAYE3572, ABAYE_RS19960, ABAYE_RS18345, ABAYE_RS18885, ABAYE_RS08555, ABAYE_RS07965, ABAYE_RS18975, ABAYE_RS01000, ABAYE_RS04295, ABAYE_RS16270

Subsystem: Glycerophospholipid metabolism